Curated chemical-gene interactions, Comparative Toxicogenomics Database
Organism: Dreissena polymorpha

Interactions in context:
- ABCB1 protein results in increased transport of the compound (PMID 26929997)
- [musk ketone results in decreased activity of ABCB1 protein] which results in decreased export of the compound (PMID 26929997)
- [Pentachlorophenol results in decreased activity of ABCB1 protein] which results in decreased export of the compound (PMID 26929997)
- [reversin 205 results in decreased activity of ABCB1 protein] which results in decreased export of the compound (PMID 26929997)
- [Verapamil results in decreased activity of ABCB1 protein] which results in decreased export of the compound (PMID 26929997)
- ABCC1 protein results in increased transport of the compound (PMID 26929997)
- [verlukast results in decreased activity of ABCC1 protein] which results in decreased export of the compound (PMID 26929997)

Effects on cell and tissue processes:
- [alpha-hexylcinnamaldehyde results in decreased xenobiotic transmembrane transport] which results in decreased export of the compound, in Gills (PMID 26929997)
- [musk xylene results in decreased xenobiotic transmembrane transport] which results in decreased export of the compound, in Gills (PMID 26929997)

Compound: calcein AM (MeSH C085925)
